Ortholog: poly(glycerol-phosphate) alpha-glucosyltransferase
KEGG ortholog K00712
Symbol: tagE
EC: 2.4.1.52

## Reactions catalysed
- n UDP-glucose + 4-O-{Poly[(2R)-glycerophospho]-(2R)-glycerophospho}-N-acetyl-beta-D-mannosaminyl-(1->4)-N-acetyl-alpha-D-glucosaminyl-diphospho-ditrans,octacis-undecaprenol <=> n UDP + 4-O-{Poly[(2R)-2-alpha-D-glucosyl-1-glycerophospho]-(2R)-glycerophospho}-N-acetyl-beta-D-mannosaminyl-(1->4)-N-acetyl-alpha-D-glucosaminyl-diphospho-ditrans,octacis-undecaprenol (R12807)
- n UDP-D-glucose + PolyGroP-WTA <=> n UDP + alpha-Glycosylated WTA (R12862)

## Pathways
- Teichoic acid biosynthesis (map00552)

## Functional classification
- KEGG Orthology (KO) > Brite Hierarchies > Protein families: metabolism > Glycosyltransferases
- Enzymes > 2. Transferases > 2.4  Glycosyltransferases > 2.4.1  Hexosyltransferases > 2.4.1.52  poly(glycerol-phosphate) alpha-glucosyltransferase
- Glycosyltransferases > Polysaccharide > Bacterial polysaccharide (excluding LPS)

## Genes in model organisms
- Bacillus subtilis subsp. subtilis 168: tagE

## Cross-references
- CAZy: GT4

## References
- Honeyman AL and Stewart GC. The nucleotide sequence of the rodC operon of Bacillus subtilis. Mol Microbiol 3:1257-68 (1989) PMID:2507871
